Pathway figure: Absorption of haem and non-haem iron through the duodenal enterocyte
Paper: Iron Therapy in Inflammatory Bowel Disease. Aditi Kumar, et al. Nutrients. 2020 Nov;12(11):3478. PMC7697745, F1
Automatic matches of the figure's words to Homo sapiens gene names (unchecked): CYBRD1, FLVCR1

Caption: Absorption of haem and non-haem iron through the duodenal enterocyte. Non-haem absorption pathway: Ferric iron (Fe3+) is first reduced to ferrous iron (Fe2+) by the enzyme, Duodenal cytochrome B (DcytB). Fe2+ can then be absorbed across the apical surface via the divalent metal transporter 1 (DMT1) and exported via ferroportin. Haem absorption pathway: Haem iron is absorbed directly into the enterocyte through haem carrier protein (HCP1). Once inside the enterocyte, haem iron can either be released into plasma via the FLVCR1 receptor or be converted to Fe2+ through the enzyme haem oxidase (HO). Before exportation, Fe2+ is oxidized back to its Fe3+ form via Hephaestin. Hepcidin controls ferroportin and will inhibit iron export in the presence of inflammation. Facilitators of iron absorption include ascorbic acid, citrate and amino acids while inhibitors include phytate, tannins and antacids.
